Pathway figure: The proposed biosynthetic pathway of 1 based on isolated natural products and biochemical characterization of MycB
Paper: Biochemical Characterization of a Eukaryotic Decalin-Forming Diels–Alderase. Li Li, et al. J Am Chem Soc. ;138(49):15837-15840. PMC5323083, F4

Caption: The proposed biosynthetic pathway of 1 based on isolated natural products and biochemical characterization of MycB. DFT analysis were performed on model substrates (1’–8’) of which the isobutyl group in 1–8 is replaced by a methyl group. Calculations were performed at the CPCM (water)/M06-2X/6-311+G(d,p)//M06-2X/6-31G(d) level of theory. The computed free energies of model compounds are shown in parenthesis. Calculations of stereoselectivity under uncatalyzed and catalyzed conditions are shown in the dash box.
